Met1-linked ubiquitin machinery in inflammation and infection
The Met1-linked ubiquitin machinery in inflammation and infection. Berthe Katrine Fiil, et al. Cell Death Differ. 2021 Jan 20 ;28(2):557-569. PMC7816137, F3

Schematic model showing the major ubiquitin chain types that control innate immune signalling responses. The Met1-Ub machinery (LUBAC, OTULIN, and CYLD-SPATA2) generates (and removes) Met1-Ub. Lys63-Ub is assembled by E3 Ub ligases such as Inhibitor of apoptosis (IAP) proteins, TNF-receptor associated factors (TRAFs), and Pellinos. Met1-Ub is conjugated to components of the receptor signalling pathway or to pre-existing Lys63-Ub to form hybrid Ub. These non-degradative Ub modifications serve as scaffolds for recruitment and activation of kinases that facilitate/regulate inflammation, anti-viral responses, cell death and xenophagy, depending on the nature of the activation signal(s).

Candidate Homo sapiens genes, from OCR of the figure and alias matching: SHARPIN, OTULIN, CYLD, SPATA2, TBK1
Candidate Mus musculus genes, from OCR of the figure and alias matching: T2, Sharpin, Otulin, Cyld, Spata2, Tbk1, ap, Apk, Rip
